Pathway figure: Simplified pathophysiology of reactive oxygen species (ROS) and etheno-DNA adduct formation
Paper: The role of reactive oxygen species (ROS) and cytochrome P-450 2E1 in the generation of carcinogenic etheno-DNA adducts. Kirsten Linhart, et al. Redox Biol. 2014;3:56-62. PMC4297928, F1
Text mining of the figure suggests these Homo sapiens genes: MPO, LOX, MT-CO2
Text mining of the figure suggests these Mus musculus genes: Mpo, Lox, mt-Co2

Caption: Simplified pathophysiology of reactive oxygen species (ROS) and etheno-DNA adduct formation. Inflammation driven cytokine secretion results among others in NFκB activation and in the activation of NADPH oxidase (NADPH-Ox) as well as myeloperoxidase (MPO). NFκB is also activated by acetaldehyde, the first metabolite of ethanol oxidation. NFκB stimulates lipoxigenase (LOX), cyclooxygenase 2 (COX2), and inducible nitric oxide synthase (iNOS). As a result ROS and reactive nitrogen species (RNS) are generated, which lead to lipidperoxidation with the occurrence of lipidperoxidation products such as 4-hydroxynonenal (4-HNE), 4-hydroxyhydroperoxy-2-nonenal (HPNE), and malondialdehyde (MDA). These adducts react with DNA bases to form exocyclic etheno/propane-DNA adducts. Chronic alcohol consumption results in the induction of cytochrome P-4502 E1 which is involved in ethanol oxidation through the microsomal ethanol oxidizing pathway. During this reaction ROS is generated without inflammation. Other compounds such as free fatty acids or acetone also induce CYP2E1 which is especially relevant in nonalcoholic fatty liver disease (NAFLD), when the liver is loaded with fat and in patients with diabetes mellitus when acetone is generated in the liver.
